Organism: Streptococcus pyogenes serotype M12 (strain MGAS9429)

Sub-pathway: (S)-dihydroorotate from bicarbonate
Step 2 of 3: Aspartate carbamoyltransferase catalytic subunit, gene pyrB (MGAS9429_Spy0696), UniProt Q1JMC8, EC 2.1.3.2
  carbamoyl phosphate + L-aspartate = N-carbamoyl-L-aspartate + phosphate + H(+) [RHEA:20013]
  Function: Catalyzes the condensation of carbamoyl phosphate and aspartate to form carbamoyl aspartate and inorganic phosphate, the committed step in the de novo pyrimidine nucleotide biosynthesis pathway.
  Evidence for the pathway: by sequence model

Sub-pathway: UMP from orotate
Step 1 of 2: Orotate phosphoribosyltransferase, gene pyrE (MGAS9429_Spy0760), UniProt Q1JM64, EC 2.4.2.10
  orotidine 5'-phosphate + diphosphate = orotate + 5-phospho-alpha-D-ribose 1-diphosphate [RHEA:10380]
  Cofactors: Mg(2+)
  Function: Catalyzes the transfer of a ribosyl phosphate group from 5-phosphoribose 1-diphosphate to orotate, leading to the formation of orotidine monophosphate (OMP).
  Evidence for the pathway: by sequence model
Step 2 of 2: Orotidine 5'-phosphate decarboxylase, gene pyrF (MGAS9429_Spy0759), UniProt Q1JM65, EC 4.1.1.23
  orotidine 5'-phosphate + H(+) = UMP + CO2 [RHEA:11596]
  Function: Catalyzes the decarboxylation of orotidine 5'-monophosphate (OMP) to uridine 5'-monophosphate (UMP).
  Evidence for the pathway: by sequence model

Pathway: UMP biosynthesis via de novo pathway (pyrimidine metabolism) in Streptococcus pyogenes serotype M12 (strain MGAS9429).
